Glycine and Serine Metabolism in Escherichia coli B str. REL606
Subsystem of iECB_1328, a genome-scale metabolic model of Escherichia coli B str. REL606. It holds 14 reactions and 14 genes.

1. D-serine dehydrogenase
   NADP+ + D-Serine <-> 2-Aminomalonate semialdehyde + H+ + NADPH  (cytosol)
   Genes: ydfG

2. L-serine dehydrogenase, EC 1.1.1.276
   NADP+ + L-Serine <-> 2-Aminomalonate semialdehyde + H+ + NADPH  (cytosol)
   Genes: ydfG

3. Glycerate kinase, EC 2.7.1.31, 2.7.1.165
   ATP + (R)-Glycerate -> D-Glycerate 2-phosphate + ADP + H+  (cytosol)
   Genes: garK

4. N-methyltryptophan oxidase, EC 1.5.3.2
   N-Methyltryptophan + H2O + O2 -> Formaldehyde + Hydrogen peroxide + L-Tryptophan  (cytosol)
   Genes: solA

5. Phosphoglycerate dehydrogenase, EC 1.1.1.95
   3-Phospho-D-glycerate + NAD+ -> 3-Phosphohydroxypyruvate + H+ + NADH  (cytosol)
   Genes: serA

6. Phosphoserine transaminase, EC 2.6.1.52
   3-Phosphohydroxypyruvate + L-Glutamate -> 2-Oxoglutarate + O-Phospho-L-serine  (cytosol)
   Genes: serC

7. Phosphoserine phosphatase (L-serine), EC 3.1.3.3
   H2O + O-Phospho-L-serine -> Phosphate + L-Serine  (cytosol)
   Genes: serB

8. Glycine hydroxymethyltransferase, reversible, EC 2.1.2.1
   L-Serine + 5,6,7,8-Tetrahydrofolate <-> Glycine + H2O + 5,10-Methylenetetrahydrofolate  (cytosol)
   Genes: glyA

9. Glycine C-acetyltransferase, EC 2.3.1.29, 2.3.1.37
   Acetyl-CoA + Glycine <-> L-2-Amino-3-oxobutanoate + CoA  (cytosol)
   Genes: kbl

10. L-serine deaminase, EC 4.3.1.15, 4.3.1.19, 4.3.1.17
   L-Serine -> Ammonium + Pyruvate  (cytosol)
   Genes: tdcG or sdaA or sdaA or tnaA

11. Phospho-L-serine phosphatase (periplasmic), EC 3.1.3.3
   H2O + O-Phospho-L-serine -> Phosphate + L-Serine  (periplasm)
   Genes: aphA

12. Sarcosine oxidase, EC 1.5.3.1
   H2O + O2 + Sarcosine -> Formaldehyde + Glycine + Hydrogen peroxide  (cytosol)
   Genes: solA

13. D-serine deaminase, EC 4.3.1.18
   D-Serine -> Ammonium + Pyruvate  (cytosol)
   Genes: dsdA

14. L-threonine dehydrogenase, EC 1.1.1.103
   NAD+ + L-Threonine -> L-2-Amino-3-oxobutanoate + H+ + NADH  (cytosol)
   Genes: tdh

Genes: ydfG, glyA, kbl, garK, solA, serA, serC, serB, aphA, dsdA, tdcG, sdaA, tnaA, tdh